Pyruvate fermentation to lactate in Streptococcus pneumoniae serotype 19F (strain G54)

Class: Fermentation

Sub-pathway: (S)-lactate from pyruvate
Step 1 of 1: L-lactate dehydrogenase, gene ldh (SPG_1112), UniProt B5E4V6, EC 1.1.1.27
  (S)-lactate + NAD(+) = pyruvate + NADH + H(+) [RHEA:23444]
  Regulation: Allosterically activated by fructose 1,6-bisphosphate (FBP).
  Location: Cytoplasm
  Function: Catalyzes the conversion of lactate to pyruvate.
  Evidence for the pathway: by sequence model
